OptFlux repository model iJK849: glutamate catabolism
Organism: an organism that the file does not name
2 reactions.

reaction | equation | compartment | EC | gene rule | PMID
GDH_M_NADP: glutamate dehydrogenase | oxoglut + Ammonia + H+ + NADPH => glu + NADP+ + H2O | mitochondrion | - | - | -
GDH_M: glutamate dehydrogenase | oxoglut + Ammonia + H+ + NADH => glu + NAD+ + H2O | mitochondrion | - | - | -